Reaction: NADH + H+ + O2 + Toluate <-> NAD+ + cis-1,2-Dihydroxy-4-methylcyclohexa-3,5-diene-1-carboxylate (SABIO-RK)